MFS transporter, MCT family, solute carrier family 16 (monocarboxylic acid transporters), member 12
KEGG ortholog K11810
Symbol: SLC16A12

## Diseases
- Cataract (H01202)

## Functional classification
- KEGG Orthology (KO) > Brite Hierarchies > Protein families: signaling and cellular processes > Transporters
- Transporters > Solute carrier family (SLC) > SLC16: Monocarboxylate transporter
- Transporters > Major facilitator superfamily (MFS) > Organic acid transporters > Monocarboxylate transporter (MCT) family

## Genes in model organisms
- Homo sapiens (human): SLC16A12
- Mus musculus (house mouse): Slc16a12
- Rattus norvegicus (rat): Slc16a12
- Danio rerio (zebrafish): slc16a12b

## Cross-references
- TC: 2.A.1.13

## References
- Halestrap AP. The SLC16 gene family - structure, role and regulation in health and disease. Mol Aspects Med 34:337-49 (2013) doi:10.1016/j.mam.2012.05.003
